# CECR2
Type: protein
Organism: Homo sapiens
Identifier: Q9BXF3
Protein name: Chromatin remodeling regulator CECR2

Curated causal relations that act on it:
1. SALL4 (Sal-like protein 4) increases the expression of CECR2 by transcriptional regulation.
  Evidence (PMID 33144328; Mus musculus, MEF cell): SALL4 activates Cecr2 by directly binging to its promotor region and CECR2 in turn promotes reprogramming through forming a SMARCA1-contained chromatin remodeling complex with its DTT domain.